Phosphoribosylformylglycinamidine synthase subunit PurL (gene PURL, UniProt B9KFP6, HMDBP13455); also called FGAM synthase, Formylglycinamide ribonucleotide amidotransferase subunit II, Glutamine amidotransferase PurL, Phosphoribosylformylglycinamidine synthase subunit II, FGAR amidotransferase II, FGAR-AT II

Organism: Campylobacter lari RM2100
EC: 6.3.5.3
Specific function: Part of the phosphoribosylformylglycinamidine synthase complex involved in the purines biosynthetic pathway. Catalyzes the ATP-dependent conversion of formylglycinamide ribonucleotide (FGAR) and glutamine to yield formylglycinamidine ribonucleotide (FGAM) and glutamate. The FGAM synthase complex is composed of three subunits. PurQ produces an ammonia molecule by converting glutamine to glutamate. PurL transfers the ammonia molecule to FGAR to form FGAM in an ATP-dependent manner. PurS interacts with PurQ and PurL and is thought to assist in the transfer of the ammonia molecule from PurQ to PurL.
Domains: AIRS (PF00586), AIRS_C (PF02769), FGAR-AT_linker (PF18072)

Associated metabolites:
Acetamidine

Pathways:
Biosynthesis of secondary metabolites (map01110); IMP biosynthesis via de novo pathway; Purine metabolism (map00230)

Gene Ontology:
Biological process: 'de novo' IMP biosynthetic process
Cellular component: cytoplasm
Molecular function: magnesium ion binding; ATP binding; phosphoribosylformylglycinamidine synthase activity

References:
PMID 18713059